Organism: Pseudomonas aeruginosa PAO1
Location: Cytoplasm (Potential)
General function: Involved in catalytic activity
Specific function: Catalyzes the condensation of pantoate with beta-alanine in an ATP-dependent reaction via a pantoyl-adenylate intermediate

## Metabolites
(R)-Pantoate; Adenosine monophosphate; Adenosine triphosphate; beta-Alanine; Hydrogen ion; Pantothenic acid; Pyrophosphate

## Gene Ontology
Function: acid-amino acid ligase activity; catalytic activity; ligase activity; ligase activity, forming carbon-nitrogen bonds; pantoate-beta-alanine ligase activity
Process: biosynthetic process; cellular metabolic process; coenzyme biosynthetic process; coenzyme metabolic process; cofactor metabolic process; metabolic process; pantothenate biosynthetic process

Protein: Pantothenate synthetase (panC, PA4730); also called PS, Pantoate--beta-alanine ligase, Pantoate-activating enzyme